Tetracycline biosynthesis in Pseudomonas putida
Subsystem of Nogales2020 - Genome-scale metabolic network of Pseudomonas putida (iJN1462) (BioModels BIOMD0000001093), a genome-scale metabolic model of Pseudomonas putida. It holds 1 reaction and 4 genes.
The model assigns no subsystems; reactions are grouped by the KEGG pathway of their KEGG reaction, so a group may be only a fragment of its pathway.

1. Acetyl-CoA carboxylase (ACCOAC), EC 6.4.1.2
   Acetyl-CoA + ATP + Bicarbonate => ADP + H+ + Malonyl CoA + Phosphate  (cytosol)
   Genes: accA [PP_1607] and accB [PP_0559] and accC [PP_0558] and accD [PP_1996]
   Rhea 11308, 11311; KEGG R00742; MetaNetX MNXR95219